MNXR108485: Carbonyl Reductase (NADPH)

Reaction: leukotriene B4 (MNXM1368516) + NADP(+) (MNXM5) = H(+) (MNXM1) + 12-oxo-leukotriene B4 (MNXM6635) + NADPH (MNXM738702)
Mass and charge balanced.
Compounds:
- leukotriene B4 (MNXM1368516; chebi:57461), C20H31O4, charge -1, SMILES CCCCC/C=C\C[C@@H](O)/C=C/C=C/C=C\[C@@H](O)CCCC(=O)[O-]
- NADP(+) (MNXM5; chebi:58349), C21H25N7O17P3, charge -3, SMILES NC(=O)C1=CC=C[N+]([C@@H]2O[C@H](COP(=O)([O-])OP(=O)([O-])OC[C@H]3O[C@@H](N4C=NC5=C4N=CN=C5N)[C@H](OP(=O)([O-])[O-])[C@@H]3O)[C@@H](O)[C@H]2O)=C1
- H(+) (MNXM1; mnx:PROTON), H, charge 1, SMILES [H+]
- 12-oxo-leukotriene B4 (MNXM6635; chebi:133309), C20H29O4, charge -1, SMILES CCCCC/C=C\CC(=O)/C=C/C=C/C=C\[C@@H](O)CCCC(=O)[O-]
- NADPH (MNXM738702; chebi:57783), C21H26N7O17P3, charge -4, SMILES NC(=O)C1=CN([C@@H]2O[C@H](COP(=O)([O-])OP(=O)([O-])OC[C@H]3O[C@@H](N4C=NC5=C4N=CN=C5N)[C@H](OP(=O)([O-])[O-])[C@@H]3O)[C@@H](O)[C@H]2O)C=CC1
EC numbers: 1.3.1.48 (15-oxoprostaglandin 13-reductase)

The same reaction in each source database:
- BiGG HMR_1102 (Carbonyl Reductase (NADPH)): H+ + Nicotinamide adenine dinucleotide phosphate - reduced + 12-oxo-leukotriene B4 = Nicotinamide adenine dinucleotide phosphate + Leukotriene B4(1-)
- KEGG R03864: Leukotriene B4 + NADP+ <=> 12-Keto-leukotriene B4 + H+ + NADPH
- Rhea 50608: leukotriene B4 + NADP(+) = 12-oxo-leukotriene B4 + NADPH + H(+)
- ModelSEED rxn02725 (R03864): NADP + Leukotriene B4 = NADPH + H+ + 12-Keto-LTB4
- VMH HMR_1102: Nicotinamide adenine dinucleotide phosphate + leukotriene B4(1-) => h + Nicotinamide adenine dinucleotide phosphate - reduced + 12-oxo-leukotriene B4
